RHEA:10084: protocatechuate 3,4-dioxygenase

Enzyme classification: EC 1.13.11.3, protocatechuate 3,4-dioxygenase
Equation: 3,4-dihydroxybenzoate + O2 = 3-carboxy-cis,cis-muconate + 2 H(+)
Participants:
- 3,4-dihydroxybenzoate: CHEBI:36241; formula C7H5O4, charge -1; SMILES O=C([O-])c1ccc(O)c(O)c1
- O2 [dioxygen]: CHEBI:15379; formula O2, charge 0; SMILES O=O
- 3-carboxy-cis,cis-muconate [3-carboxy-cis,cis-muconate(3−)]: CHEBI:57496; formula C7H3O6, charge -3; SMILES O=C([O-])/C=C\C(=C/C(=O)[O-])C(=O)[O-]
- 2 x H(+) [hydron]: CHEBI:15378; formula H, charge 1; SMILES [H+]
Reaction SMILES (left to right): O=C([O-])C1=CC(O)=C(O)C=C1.O=O>>O=C([O-])/C=C\C(=C/C(=O)[O-])C(=O)[O-].[H+].[H+]
Status: approved, chemically balanced.
Gene Ontology function: GO:0018578 protocatechuate 3,4-dioxygenase activity
Cross-references: MetaCyc PROTOCATECHUATE-34-DIOXYGENASE-RXN; KEGG R01631

Enzymes curated in Swiss-Prot (6 proteins, 6 organisms):
- Acinetobacter baylyi (strain ATCC 33305 / BD413 / ADP1): pcaH, Protocatechuate 3,4-dioxygenase beta chain (P20372; physiological direction left-to-right; experimental; PMID:15487948)
- Aspergillus niger (strain ATCC MYA-4892 / CBS 513.88 / FGSC A1513): prcA, Intradiol ring-cleavage dioxygenase prcA (A2R1P9; physiological direction left-to-right; experimental)
- Pseudomonas putida (Arthrobacter siderocapsulatus): pcaH, Protocatechuate 3,4-dioxygenase beta chain (P00437; physiological direction left-to-right; experimental; PMID:16101286, PMID:8407791, PMID:9485360)
- Rhodococcus jostii (strain RHA1): pcaH, Protocatechuate 3,4-dioxygenase beta chain (C0HMM7; physiological direction left-to-right; experimental; PMID:17142403, PMID:25558786)
- Aspergillus nidulans (strain FGSC A4 / ATCC 38163 / CBS 112.46 / NRRL 194 / M139) (Emericella nidulans): AN8566, Intradiol ring-cleavage dioxygenase prcA (Q5AT14; physiological direction left-to-right; curator inference; PMID:25479309)
- Burkholderia cepacia (Pseudomonas cepacia): pcaH, Protocatechuate 3,4-dioxygenase beta chain (P15110; physiological direction left-to-right; by similarity)

Literature: PMID:9254600, PMID:199266, PMID:17002391
